MNXR120739: N-acetyl-demethylphosphinothricin P-methyltransferase

Reaction: S-adenosyl-L-homocysteine + 5'-deoxyadenosine + N-acetyl-L-phosphinothricin + L-methionine + Acceptor = 2 S-adenosyl-L-methionine + a reduced two electron carrier + N-acetyl-demethyl-L-phosphinothricin
Not balanced or not checked.
EC numbers: 2.1.1.326 (N-acetyl-demethylphosphinothricin P-methyltransferase)

The same reaction in each source database:
- MetaCyc RXN-17199: 2 S-adenosyl-L-methionine + N-acetyldemethyl-L-phosphinothricin + a reduced two electron carrier => N-acetylphosphinothricin + 5'-deoxyadenosine + L-methionine + S-adenosyl-L-homocysteine + 2 H+ + an oxidized electron carrier
- ModelSEED rxn43220: 2 S-Adenosyl-L-methionine + N-Adpt + Donor-H2 = S-Adenosyl-homocysteine + L-Methionine + 2 H+ + 5'-Deoxyadenosine + N-Acetylphinothricin + Acceptor
